Organism: Teredinibacter turnerae T7901
Source: RegPrecise 3
Regulator type: Transcription factor
Regulation mode: repressor
Size: 8 genes in 3 operons
Method: comparative genomics reconstruction; positions are relative to the first gene's start codon

Regulated operons:
- omp_nag-nagK-hex-nagP-nagX. Sites: GTTGACAACGTTGTCTTT at -164 (score 6); CATGACAACGTTGTCATA at -96 (score 5.9). Genes: omp_nag (TERTU_0808): N-acetylglucosamine-regulated TonB-dependent outer membrane receptor; nagK (TERTU_0810): N-acetylglucosamine kinase of eukaryotic type (EC 2.7.1.59); hex (TERTU_0811): Beta-N-acetylhexosaminidase; nagP (TERTU_0812): N-acetylglucosamine transporter, NagP; nagX (TERTU_0813): N-acetylglucosamine related transporter, NagX.
- chiA. Sites: ATTGACAACGTTGTCTTC at -213 (score 6); TCTGACAACGTTGTCTTT at -184 (score 5.4). Genes: chiA (TERTU_0285): Chitinase (EC 3.2.1.14).
- nagB2-nagA. Site: AATGACAACGTTGTCATT at -59 (score 6.6). Genes: nagB2 (TERTU_0815): Glucosamine-6-phosphate deaminase [isomerizing], alternative (EC 3.5.99.6); nagA (TERTU_0814): N-acetylglucosamine-6-phosphate deacetylase (EC 3.5.1.25).

Regulon: NagR regulon
Biological process: N-acetylglucosamine utilization
Effector: N-acetylglucosamine
Regulator family: LacI
Regulator locus tag: TERTU_0816
Regulog: NagR - Oceanospirillales/Alteromonadales
